fabp11a, fatty acid binding protein 11a (Danio rerio)

Lipid-related gene in the LIPID MAPS Proteome Database (LMP011867). Gene ID 447944. UniProt Q66I80.

Synonyms: fabp11; zgc:103587
Similarity: Belongs to the calycin superfamily. Fatty-acid binding protein (FABP) family.
GO function: lipid binding (IEA); transporter activity (IEA)
Domains: Calycin; Calycin-like; Cytosolic fatty-acid binding; Lipocalin/cytosolic fatty-acid binding domain